Organism: Yersinia pseudotuberculosis serotype O:1b (strain IP 31758)

Member: 3-ketoacyl-CoA thiolase, gene fadA (YpsIP31758_0282), UniProt A7FDF1, EC 2.3.1.16
  an acyl-CoA + acetyl-CoA = a 3-oxoacyl-CoA + CoA [RHEA:21564]
  Location: Cytoplasm
  Evidence for the pathway: by sequence model
Member: Fatty acid oxidation complex subunit alpha, gene fadB (YpsIP31758_0283), UniProt A7FDF2, EC 4.2.1.17, 5.1.2.3, 5.3.3.8, 1.1.1.35
  a (3S)-3-hydroxyacyl-CoA + NAD(+) = a 3-oxoacyl-CoA + NADH + H(+) [RHEA:22432]
  a (3S)-3-hydroxyacyl-CoA = a (2E)-enoyl-CoA + H2O [RHEA:16105]
  a 4-saturated-(3S)-3-hydroxyacyl-CoA = a (3E)-enoyl-CoA + H2O [RHEA:20724]
  (3S)-3-hydroxybutanoyl-CoA = (3R)-3-hydroxybutanoyl-CoA [RHEA:21760]
  a (3Z)-enoyl-CoA = a 4-saturated (2E)-enoyl-CoA [RHEA:45900]
  a (3E)-enoyl-CoA = a 4-saturated (2E)-enoyl-CoA [RHEA:45228]
  Function: Involved in the aerobic and anaerobic degradation of long-chain fatty acids via beta-oxidation cycle. Catalyzes the formation of 3-oxoacyl-CoA from enoyl-CoA via L-3-hydroxyacyl-CoA. It can also use D-3-hydroxyacyl-CoA and cis-3-enoyl-CoA as substrate.
  Evidence for the pathway: by sequence model
Member: 3-ketoacyl-CoA thiolase, gene fadI (YpsIP31758_1399), UniProt A7FGK0, EC 2.3.1.16
  an acyl-CoA + acetyl-CoA = a 3-oxoacyl-CoA + CoA [RHEA:21564]
  Location: Cytoplasm
  Evidence for the pathway: by sequence model
Member: Fatty acid oxidation complex subunit alpha, gene fadJ (YpsIP31758_1400), UniProt A7FGK1, EC 4.2.1.17, 5.1.2.3, 1.1.1.35
  a (3S)-3-hydroxyacyl-CoA = a (2E)-enoyl-CoA + H2O [RHEA:16105]
  a 4-saturated-(3S)-3-hydroxyacyl-CoA = a (3E)-enoyl-CoA + H2O [RHEA:20724]
  a (3S)-3-hydroxyacyl-CoA + NAD(+) = a 3-oxoacyl-CoA + NADH + H(+) [RHEA:22432]
  (3S)-3-hydroxybutanoyl-CoA = (3R)-3-hydroxybutanoyl-CoA [RHEA:21760]
  Location: Cytoplasm
  Evidence for the pathway: by sequence model

Pathway: fatty acid beta-oxidation (lipid metabolism) in Yersinia pseudotuberculosis serotype O:1b (strain IP 31758).
